Organism: Mus musculus
Source: MouseCyc (gene list; steps from MetaCyc)

Reaction steps:
1. ATP + L-methionine + H2O => S-adenosyl-L-methionine + phosphate + diphosphate (EC 2.5.1.6)
2. S-adenosyl-L-methionine + a demethylated methyl acceptor => S-adenosyl-L-homocysteine + a methylated methyl acceptor + H+ (EC 2.1.1)
3. S-adenosyl-L-homocysteine + H2O => L-homocysteine + adenosine (EC 3.3.1.1)
4. L-homocysteine + L-serine <=> H2O + L-cystathionine (EC 4.2.1.22)
5. L-cystathionine + H2O => L-cysteine + 2-oxobutanoate + ammonium (EC 4.4.1.1)

Genes (11): Dnmt3a, Dnmt1, Dnmt3b, Ahcyl2, Ahcyl1, Ahcy, Mat2b, Mat1a, Mat2a, Cth, Cbs

This is the pathway cysteine biosynthesis III (mammalia)

Identifier: PWY-6292
Pathway class: L-cysteine Biosynthesis
Sub-pathways: L-cysteine biosynthesis III (from L-homocysteine); L-methionine degradation I (to L-homocysteine)
Linked pathways: L-serine -> L-serine biosynthesis I
Expected taxonomic range: Opisthokonta; Archaea; Bacteria
